Reaction: PMF [side 1] + diphosphate [side 1] + a 2,3,4-saturated fatty acyl CoA [side 1] + AMP [side 1] = PMF [side 2] + ATP [side 1] + CoA [side 1] + a 2,3,4-saturated fatty acid [side 2]
Not balanced or not checked. Transport between compartments.

The same reaction in each source database:
- MetaCyc: a 2,3,4-saturated fatty acid [outside] + ATP [inside] + coenzyme A [inside] + H+ [outside] => a 2,3,4-saturated fatty acyl CoA [inside] + AMP [inside] + diphosphate [inside] + H+ [inside]

Names: long-chain-fatty-acid--CoA ligase
EC numbers: 6.2.1.3 (long-chain-fatty-acid--CoA ligase)
Source identifiers: MetaCyc TRANS-RXN0-623
MetaNetX MNXR124064
